Biosynthesis of stemmadenine acetate
Conserved early steps of stemmadenine biosynthesis. Mohamed O. Kamileen, et al. J Biol Chem. 2026 Feb;302(2). PMC12860956, F1

Biosynthesis of stemmadenine acetate. Overview of the early MIA pathway from strictosidine to stemmadenine acetate. In Catharanthus roseus, stemmadenine is a key precursor en route to the anticancer agent vinblastine. The closely related medicinal plant Tabernanthe iboga channels stemmadenine toward bioactive alkaloids, including the psychoactive, antiaddictive compound ibogaine. MIA, monoterpene indole alkaloid
